An enzyme

[Reaction]
- 2-C-methyl-D-erythritol 4-phosphate + NADP+ = 1-deoxy-D-xylulose 5-phosphate + NADPH + H+

[Reactions in KEGG]
- 2-C-Methyl-D-erythritol 4-phosphate + NADP+ <=> 1-Deoxy-D-xylulose 5-phosphate + NADPH + H+ (R05688)

[Substrates]
- 2-C-methyl-D-erythritol 4-phosphate; NADP+

[Products]
- 1-deoxy-D-xylulose 5-phosphate; NADPH; H+

[Pathways]
- Terpenoid backbone biosynthesis (map00900)
- Metabolic pathways (map01100)
- Biosynthesis of secondary metabolites (map01110)

The enzyme described above: 1-deoxy-D-xylulose-5-phosphate reductoisomerase
EC 1.1.1.267
Class: Oxidoreductases > Acting on the CH-OH group of donors > With NAD+ or NADP+ as acceptor
Systematic name: 2-C-methyl-D-erythritol-4-phosphate:NADP+ oxidoreductase (isomerizing)
Also called: DXP-reductoisomerase; 1-deoxy-D-xylulose-5-phosphate isomeroreductase; 2-C-methyl-D-erythritol 4-phosphate (MEP) synthase

[Comment]
- The enzyme requires Mn2+, Co2+ or Mg2+ for activity, with the first being most effective. The enzyme from several eubacteria, including Escherichia coli, forms part of an alternative nonmevalonate pathway for terpenoid biosynthesis (for diagram, {terp/nonMVA}). The mechanism has been shown to be a retroaldol/aldol reaction [2].

[Orthologs]
- 1-deoxy-D-xylulose-5-phosphate reductoisomerase (dxr, K00099): Arabidopsis DXR; E. coli dxr

[History]
- EC 1.1.1.267 created 2001

[References]
- Takahashi S et al. A 1-deoxy-D-xylulose 5-phosphate reductoisomerase catalyzing the formation of 2-C-methyl-D-erythritol 4-phosphate in an alternative nonmevalonate pathway for terpenoid biosynthesis. Proc Natl Acad Sci U S A 95:9879-84 (1998) PMID:9707569
- Munos JW et al. A secondary kinetic isotope effect study of the 1-deoxy-D-xylulose-5-phosphate reductoisomerase-catalyzed reaction: evidence for a retroaldol-aldol rearrangement. J Am Chem Soc 131:2048-9 (2009) PMID:19159292
